# potassium voltage-gated channel Isk-related subfamily E member 1
KEGG ortholog K04894
Symbol: KCNE1

## Pathways
- Adrenergic signaling in cardiomyocytes (map04261)

## Diseases
- Long QT syndrome (H00720)
- Jervell and Lange-Nielsen syndrome (H02091)

## Functional classification
- KEGG Orthology (KO) > Brite Hierarchies > Protein families: signaling and cellular processes > Ion channels
- Ion channels > Voltage-gated cation channels > Potassium channel, voltage-gated (Kv)

## Genes in model organisms
- Homo sapiens (human): KCNE1B, KCNE1
- Mus musculus (house mouse): Kcne1
- Rattus norvegicus (rat): Kcne1

## Cross-references
- GO: 0005249
- TC: 8.A.10.1

## References
- McCrossan ZA et al. Regulation of the Kv2.1 potassium channel by MinK and MiRP1. J Membr Biol 228:1-14 (2009) doi:10.1007/s00232-009-9154-8
